A KEGG ortholog group

Pathways:
* Herpes simplex virus 1 infection (map05168)

Networks:
* Herpes simplex virus 1 (HSV-1) (nt06168)
* TLR signaling (nt06517)
* RLR signaling (nt06519)
* mTOR signaling (nt06522)
* Apoptosis (nt06524)
* HSV US3 to TLR2/4-NFKB signaling pathway (N00562)
* HSV US3 to TLR3-NFKB signaling pathway (N00564)
* HSV US3 to IRF3 signaling pathway (N00568)
* HSV US3 to MTOR signaling pathway (N00584)
* HSV US3 to intrinsic apoptotic pathway (N00585)

Functional classification:
* KEGG Orthology (KO) > Brite Hierarchies > Viral protein families > Viral proteins
* Enzymes > 2. Transferases > 2.7  Transferring phosphorus-containing groups > 2.7.11  Protein-serine/threonine kinases > 2.7.11.1  non-specific serine/threonine protein kinase
* Viral proteins > dsDNA viruses > Human herpes simplex virus 1/2

This ortholog is Simplexvirus serine/threonine-protein kinase US3.
KEGG ortholog K19439
Symbol: US3
EC: 2.7.11.1

References:
* Purves FC et al. The herpes simplex virus 1 protein kinase encoded by the US3 gene mediates posttranslational modification of the phosphoprotein encoded by the UL34 gene. J Virol 65:5757-64 (1991) PMID:1656069
* Kato A and Kawaguchi Y. Us3 Protein Kinase Encoded by HSV: The Precise Function and Mechanism on Viral Life Cycle. Adv Exp Med Biol 1045:45-62 (2018) doi:10.1007/978-981-10-7230-7_3
